Treatment of Castration-Resistant Prostate Cancer (SBML model, repository sybila/biodivine-boolean-models)

Publication: PMID 28361666

Background: Prostate cancer is one of the most prevalent cancers in males in the United States and amongst the leading causes of cancer related deaths. A particularly virulent form of this disease is castration-resistant prostate cancer (CRPC), where patients no longer respond to medical or surgical castration. CRPC is a complex, multifaceted and heterogeneous malady with limited standard treatment options.Results: The growth and progression of prostate cancer is a complicated process that involves multiple pathways. The signaling network comprising the integral constituents of the signature pathways involved in the development and progression of prostate cancer is modeled as a combinatorial circuit. The failures in the gene regulatory network that lead to cancer are abstracted as faults in the equivalent circuit and the Boolean circuit model is then used to design therapies tailored to counteract the effect of each molecular abnormality and to propose potentially efficacious combinatorial therapy regimens. Furthermore, stochastic computational modeling is utilized to identify potentially vulnerable components in the network that may serve as viable candidates for drug development. Conclusion: The results presented herein can aid in the design of scientifically well-grounded targeted therapies that can be employed for the treatment of prostate cancer patients.

Compartments: extracellular; cytosol

Species
- Temsirolimus [extracellular]: symbol S_1; fixed. Temsirolimus is a known inhibitor of mTOR.
- PTEN [extracellular]: symbol S_7; fixed. Phosphatase and tensin homolog Uniprot ID: P60484 Gene Name: PTEN Gene ID: 5728
- NRG1 [extracellular]: symbol S_9; fixed. Neuregulin 1 Uniprot ID: Q02297 Gene: NRG1 Gene ID: 3084
- IGF [extracellular]: symbol S_13; fixed. Insulin-like growth factor Uniprot ID: P05019 Gene: IGF1 Gene ID: 3479
- Cixutumumab [extracellular]: symbol S_14; fixed. Cixutumumab is a known IGFR1 inhibitor.
- BKM120 [extracellular]: symbol S_17; fixed. BKM120 also known as buparlisib is a known inhibitor of PIK3CA.
- Androgens [extracellular]: symbol S_22; fixed. This node referes to sex hormones that are responsible for male traits. Testosterone is the most important one.
- AZD6244 [extracellular]: symbol S_24; fixed. This is a drug that is an inhibitor of MEK1.
- Lapatinib [extracellular]: symbol S_31; fixed. Lapatinib is a known inhibitor of ERBB2 adn EGFR. However, cancer cells have been know to acquire resistance to it.
- AZD5363 [extracellular]: symbol S_34; fixed. Pyrrolopyrimidine derivative and ATP-competitive inhibitor of all AKT kinases.
- Enzalutamide [extracellular]: symbol S_35; fixed. Enzalutamide is a drug that target/inhibit the androgen receptor.
- EGF [extracellular]: symbol S_37; fixed. Epidermal Growth Factor Uniprot ID: P01133 Gene Name: EGF Gene ID: 1950
- NKX3.1 [extracellular]: symbol S_38; fixed. Prostate homeobox gene Uniprot ID: Q99801 Gene: NKX3-1 Gene ID: 4824
- HBEGF [extracellular]: symbol S_39; fixed. Heparin binding EGF-like growth factor Uniprot ID: Q99075 Gene Name: HBEGF Gene ID: 1839
- TSC 1/2 [cytosol]: symbol S_2; initial 0; levels 0-1. Tuberous sclerosis complex heterodimer Uniprot ID: Q92574/P49815 Gene Name: TSC1/TSC2 Gene ID: 7248/7249
- RP6SKB1 [cytosol]: symbol S_3; initial 0; levels 0-1. Ribosomal protein S6 kinase beta-1 Gene Name: RPS6KB1 Uniprot ID: P23443 Gene ID: 6198
- PSA [cytosol]: symbol S_4; initial 0; levels 0-1. Prostate specific antigen Uniprot ID: P07288 Gene: KLK3 Gene ID: 354
- MEK1 [cytosol]: symbol S_5; initial 0; levels 0-1. Mitogen - Activated Protein Kinase Kinase 1 Gene Name: MAP2K1 Uniprot ID: Q02750 Gene ID: 5064
- AR/AR [cytosol]: symbol S_6; initial 0; levels 0-1. Androgen Receptor Dimer
- mTOR [cytosol]: symbol S_8; initial 0; levels 0-1. Mammalian Target of Rapamycin Uniprot ID: P42345 Gene Name: MTOR Gene ID: 2475
- EGFR/ERBB2 [cytosol]: symbol S_10; initial 0; levels 0-1. Epidermal growth factor receptor / homologous receptor (HER2/neu) Gene: EGFR/ERBB2 UniProt ID: P00533/P04626 Gene ID: 1956/2064
- AKT [cytosol]: symbol S_11; initial 0; levels 0-1. Protein Kinase B Gene Name: AKT1 Uniprot ID: P31749 Gene ID: 207
- BAD [cytosol]: symbol S_12; initial 0; levels 0-1. BCL2-associated agonist of cell death Gene Name: BAD Uniprot ID: Q92934 Gene ID: 572
- TMPRSS2 [cytosol]: symbol S_15; initial 0; levels 0-1. Transmembrane protease serine 2 Uniprot ID: O15393 Gene: TMPRSS2 Gene ID: 7113
- IGFR1A/B [cytosol]: symbol S_16; initial 0; levels 0-1. Insulin-like growth factor-1 receptors A and B
- SP1 [cytosol]: symbol S_18; initial 0; levels 0-1. Specificity protein 1 Gene: SP1 UniProt ID: P08047 Gene ID: 6667
- RHEB [cytosol]: symbol S_19; initial 0; levels 0-1. Monomeric ras homolog Uniprot ID: Q15382 Gene Name: RHEB Gene ID: 6009
- GRB2/SOS [cytosol]: symbol S_20; initial 0; levels 0-1. growth factor receptor bound protein-2 bound to SOS Gene: GRB2/SOS1 UniProt ID: P62993/Q07889 Gene ID: 2885/6654
- Ras [cytosol]: symbol S_21; initial 0; levels 0-1. small G-protein Uniprot ID: P01112 Gene ID: 3265 Gene Name: RAS
- ERK1/2 [cytosol]: symbol S_23; initial 0; levels 0-1. Extracellular adjusting protein kinase1 and 2 Uniprot ID: P27361 /P28482 Gene Name: MAPK3/MAPK1 Gene ID: 5595/5594
- EFGR [cytosol]: symbol S_25; initial 0; levels 0-1. Epidermal growth factor receptor (equivalent to EGFR). Gene: EGFR UniProt ID: P00533 Gene ID: 1956
- PIP3 [cytosol]: symbol S_26; initial 0; levels 0-1. Phosphoinositide-3,4,5-trisphosphate
- SRF - ELK1 [cytosol]: symbol S_27; initial 0; levels 0-1. Uniprot ID: P11831/P19419 Serum Response Factor - cofactor (ELK1) Gene: SRF/ELK1 Gene ID: 6722/2002
- CDK2-Cyclin E [cytosol]: symbol S_28; initial 0; levels 0-1. Cyclin Dependent kinase 2 - Cyclin E complex Gene: CDK2/CCNE1 UniProt ID: P24941/P24864 Gene ID: 1017/898
- ERBB2/3 [cytosol]: symbol S_29; initial 0; levels 0-1. Receptor Tyrosine Kinases erbB-2/ erbB-3 Uniprot ID: P04626/P21860 Gene Name: ERBB2/ERBB3 Gene ID: 2064/2065
- AR/HSP [cytosol]: symbol S_30; initial 0; levels 0-1. Androgen Receptor/ Heat Shock Protein
- IRS1 [cytosol]: symbol S_32; initial 0; levels 0-1. Insulin Receptor Substrate Uniprot ID: P35568 Gene Name: IRS1 Gene ID: 3667
- PDPK1 [cytosol]: symbol S_33; initial 0; levels 0-1. 3-Phosphoinositide dependent protein kinase-1 Uniprot ID: O15530 Gene Name: PDPK1 Gene ID: 5170
- p21 [cytosol]: symbol S_36; initial 0; levels 0-1. Cyclin-dependent kinase inhibitor 1A Gene Name: CDKN1A Uniprot ID: P38936 Gene ID: 1026
- PIK3CA [cytosol]: symbol S_40; initial 0; levels 0-1. Lipid Kinase Uniprot ID: P42336 Gene Name: PIK3CA Gene ID: 5290
- BCL2 [cytosol]: symbol S_41; initial 0; levels 0-1. B-cell lymphoma 2 Gene Name: BCL2 Uniprot ID: P10415 Gene ID: 596
- Raf [cytosol]: symbol S_42; initial 0; levels 0-1. Proto-oncogene c-RAF Gene Name: RAF1 Uniprot ID: P04049 Gene ID: 5894

Logical rules
- TSC 1/2 [cytosol]: level 1 if not (S_11 = 1 and not (S_34 = 1)); otherwise 0
   inputs: AZD5363 [extracellular] (activates), AKT [cytosol] (inhibits)
   AKT is a negative regulator of TSC 1/2. AZD5363 is an AKT inhibitor.
- RP6SKB1 [cytosol]: level 1 if S_8 = 1 and not (S_1 = 1) or S_23 = 1 or S_33 = 1; otherwise 0
   inputs: mTOR [cytosol] (activates), Temsirolimus [extracellular] (inhibits), PDPK1 [cytosol] (activates), ERK1/2 [cytosol] (activates)
   ERK1/2, mTOR, and PDPK1 are positive regulators of RP6SKB1. Temsirolimus is a mTOR inhibitor.
- PSA [cytosol]: level 1 if S_6 = 1 and not (S_35 = 1); otherwise 0
   inputs: AR/AR [cytosol] (activates), Enzalutamide [extracellular] (inhibits)
   AR/AR is a positive regulator of PSA. Enzalutamide is an androgen receptor signaling inhibitor.
- MEK1 [cytosol]: level 1 if S_42 = 1; otherwise 0
   inputs: Raf [cytosol] (activates)
   Raf activates MEK1.
- AR/AR [cytosol]: level 1 if S_11 = 1 or S_30 = 1; otherwise 0
   inputs: AR/HSP [cytosol] (activates), AKT [cytosol] (activates)
   AKT and AR/HSP are positive regulators of AR/AR.
- mTOR [cytosol]: level 1 if S_19 = 1; otherwise 0
   inputs: RHEB [cytosol] (activates)
   RHEB is a positive regulator of mTOR.
- EGFR/ERBB2 [cytosol]: level 1 if S_37 = 1; otherwise 0
   inputs: EGF [extracellular] (activates)
   EGF activates EGFR/ERBB2
- AKT [cytosol]: level 1 if S_38 = 1 and not (S_7 = 1) and not (S_33 = 1) or S_33 = 1 or S_7 = 1 and not (S_33 = 1) and not (S_38 = 1) or not (S_7 = 1 or S_33 = 1 or S_38 = 1); otherwise 0
   inputs: PTEN [extracellular] (dual effect), PDPK1 [cytosol] (dual effect), NKX3.1 [extracellular] (dual effect)
   NKX3 and PTEN are negative regulators of AKT. PDPK1 is a positive regulator of AKT. PTEN and NKX3.1 are listed as positive regulators in order to match the Boolean logic AKT= (NOT NKX3.1) OR (NOT PTEN) OR (PDPK1). Setting PTEN and NKX3.1 as positive regualtors with the condition that the other two nodes are inactive enables an equivalent activity to the equation stated in the paper.
- BAD [cytosol]: level 1 if not (S_3 = 1 or S_11 = 1); otherwise 0
   inputs: RP6SKB1 [cytosol] (inhibits), AKT [cytosol] (inhibits)
   AKT and RP6SKB1 are negative regulators of BAD.
- TMPRSS2 [cytosol]: level 1 if S_6 = 1 and not (S_35 = 1); otherwise 0
   inputs: AR/AR [cytosol] (activates), Enzalutamide [extracellular] (inhibits)
   AR/AR is a positive regulator of TMPRSS2. Enzalutamide is an androgen receptor signaling inhibitor.
- IGFR1A/B [cytosol]: level 1 if S_13 = 1; otherwise 0
   inputs: IGF [extracellular] (activates)
   IGF activates IGFR1A/B.
- SP1 [cytosol]: level 1 if S_23 = 1; otherwise 0
   inputs: ERK1/2 [cytosol] (activates)
   ERK1/2 is a positive regulator of SP1.
- RHEB [cytosol]: level 1 if not (S_2 = 1); otherwise 0
   inputs: TSC 1/2 [cytosol] (inhibits)
   TSC 1/2 is a negative regulator of RHEB.
- GRB2/SOS [cytosol]: level 1 if S_25 = 1 and not (S_31 = 1) or S_10 = 1 and not (S_31 = 1) or S_16 = 1 or S_29 = 1 and not (S_31 = 1); otherwise 0
   inputs: Lapatinib [extracellular] (inhibits), ERBB2/3 [cytosol] (activates), EFGR [cytosol] (activates), EGFR/ERBB2 [cytosol] (activates), IGFR1A/B [cytosol] (activates)
   EFGR, EGFR/ERBB2, ERBB2/3, and IGFR1A/B are positive regulators of GRB2/SOS. Lapatinib inhibits EGFR/ErbB2 signaling.
- Ras [cytosol]: level 1 if S_20 = 1; otherwise 0
   inputs: GRB2/SOS [cytosol] (activates)
   GRB2/SOS is a positive regulator of Ras.
- ERK1/2 [cytosol]: level 1 if S_5 = 1 and not (S_24 = 1); otherwise 0
   inputs: AZD6244 [extracellular] (inhibits), MEK1 [cytosol] (activates)
   MEK1 is a positive regulator if ERK1/2. AZD6244 s an inhibitor of MAPK/ERK kinase 1/2.
- EFGR [cytosol]: level 1 if S_37 = 1 or S_39 = 1; otherwise 0
   inputs: HBEGF [extracellular] (activates), EGF [extracellular] (activates)
   EGF and HBEGR are positive regulators of EFGR.
- PIP3 [cytosol]: level 1 if S_40 = 1 and not (S_7 = 1); otherwise 0
   inputs: PIK3CA [cytosol] (activates), PTEN [extracellular] (inhibits)
   PIK3KA activates PIP3. PTEN inhibits PIP3.
- SRF - ELK1 [cytosol]: level 1 if S_23 = 1 and S_3 = 1; otherwise 0
   inputs: RP6SKB1 [cytosol] (activates), ERK1/2 [cytosol] (activates)
   ERK1/2 with RP6SKB1 activates SRF-ELK1.
- CDK2-Cyclin E [cytosol]: level 1 if not (S_36 = 1); otherwise 0
   inputs: p21 [cytosol] (inhibits)
   p21 is a negative regulator of CDK2-CyclinE.
- ERBB2/3 [cytosol]: level 1 if S_9 = 1; otherwise 0
   inputs: NRG1 [extracellular] (activates)
   NRG1 activates ERBB2/3.
- AR/HSP [cytosol]: level 1 if S_22 = 1; otherwise 0
   inputs: Androgens [extracellular] (activates)
- IRS1 [cytosol]: level 1 if S_16 = 1 and not (S_14 = 1); otherwise 0
   inputs: Cixutumumab [extracellular] (inhibits), IGFR1A/B [cytosol] (activates)
   IGFR1A/B activates IRS1. Cixutumumab inhibits IRS1 activation.
- PDPK1 [cytosol]: level 1 if S_26 = 1; otherwise 0
   inputs: PIP3 [cytosol] (activates)
   PDPK1 activates PIP3.
- p21 [cytosol]: level 1 if not (S_11 = 1); otherwise 0
   inputs: AKT [cytosol] (inhibits)
   AKT is a negative regulator of p21.
- PIK3CA [cytosol]: level 1 if S_29 = 1 or S_21 = 1 or S_32 = 1; otherwise 0
   inputs: IRS1 [cytosol] (activates), ERBB2/3 [cytosol] (activates), Ras [cytosol] (activates)
   ERBB2/3, IRS1, and Ras are positive regulators of PIK3CA.
- BCL2 [cytosol]: level 1 if not (S_12 = 1); otherwise 0
   inputs: BAD [cytosol] (inhibits)
   BAD is a negative regulator for BCL2.
- Raf [cytosol]: level 1 if S_40 = 1 and not (S_17 = 1) or S_21 = 1; otherwise 0
   inputs: PIK3CA [cytosol] (activates), BKM120 [extracellular] (inhibits), Ras [cytosol] (activates)
   Ras and PIK3CA are positive regulators of Raf. BKM120 is a PI3K inhibitor.